chikusetsu saponin IVa
Homo sapiens, Comparative Toxicogenomics Database, MeSH C098580

Chikusetsu saponin IVa results in decreased activity of protein:
- SLCO1B3 (PMID 38761881)
